Ortholog: mycinamicin VI 2''-O-methyltransferase
KEGG ortholog K21540
Symbol: mycE
EC: 2.1.1.238

## Reactions catalysed
Mycinamicin VI + S-Adenosyl-L-methionine <=> Mycinamicin III + S-Adenosyl-L-homocysteine (R09822)

## Pathways
Biosynthesis of 12-, 14- and 16-membered macrolides (map00522)
Metabolic pathways (map01100)
Biosynthesis of secondary metabolites (map01110)

## Modules
Mycinamicin biosynthesis, malonyl-CoA + methylmalonyl-CoA => protomycinolide IV => mycinamicin II (M00934)

## Functional classification
KEGG Orthology (KO) > Brite Hierarchies > Protein families: metabolism > Polyketide biosynthesis proteins
Enzymes > 2. Transferases > 2.1  Transferring one-carbon groups > 2.1.1  Methyltransferases > 2.1.1.238  mycinamicin VI 2''-O-methyltransferase
Polyketide biosynthesis proteins > Polyketide tailoring proteins > Methylase

## Cross-references
GO: 0102302

## References
Li S et al. Functional analysis of MycE and MycF, two O-methyltransferases involved in the biosynthesis of mycinamicin macrolide antibiotics. Chembiochem 10:1297-301 (2009) doi:10.1002/cbic.200900088
